UMP biosynthesis via salvage pathway in Sulfolobus acidocaldarius (strain ATCC 33909 / DSM 639 / JCM 8929 / NBRC 15157 / NCIMB 11770)

Class: Pyrimidine metabolism

Sub-pathway: UMP from uracil
Step 1 of 1: Uracil phosphoribosyltransferase, gene upp (Saci_0699), UniProt Q4JAV0, EC 2.4.2.9
  UMP + diphosphate = 5-phospho-alpha-D-ribose 1-diphosphate + uracil [RHEA:13017]
  Cofactors: Mg(2+)
  Regulation: Allosterically activated by GTP.
  Function: Catalyzes the conversion of uracil and 5-phospho-alpha-D-ribose 1-diphosphate (PRPP) to UMP and diphosphate.
  Evidence for the pathway: by sequence model
